Relations of Homo sapiens LINC02107 in Comparative Toxicogenomics Database, through Pathway Commons

LINC02107 is affected by aflatoxin B1 [PMID 30157460].